Reaction class: C1a-C2a:*-*:C1b-C2b; C1b-C2b:*-*:C1a+C8y-C2a+C8y
KEGG reaction class RC01376 (atom-type changes at the reaction centre, the different atoms and the matched atoms)

[Substrate-product pairs]
- Protochlorophyllide / Divinylprotochlorophyllide
- Styrene / Ethylbenzene
- Chlorophyll a / Divinylchlorophyll a
- Chlorophyllide / Divinyl chlorophyllide a

[Reactions]
- Divinylprotochlorophyllide + NADPH + H+ <=> Protochlorophyllide + NADP+ (R06896)
- Ethylbenzene <=> Styrene + 2 H+ (R05424)
- Divinylchlorophyll a <=> Chlorophyll a (R06288)
- Divinyl chlorophyllide a + NADPH + H+ <=> Chlorophyllide + NADP+ (R06272)
- Protochlorophyllide + 2 Oxidized ferredoxin <=> Divinylprotochlorophyllide + 2 Reduced ferredoxin + 2 H+ (R11519)
- Divinylprotochlorophyllide + 2 H+ <=> Protochlorophyllide (R06271)
